MNXR202057: reaction in the MetaNetX namespace

Reaction: tRNA(Lys) (MNXM1091290) + L-threonine (MNXM142) = L-threonyl-tRNA(Lys) (MNXM1563386) + H2O (WATER)
Not balanced or not checked.
Compounds:
- tRNA(Lys) (MNXM1091290; rheaG:9697)
- L-threonine (MNXM142; chebi:57926), C4H9NO3, charge 0, SMILES C[C@@H](O)[C@H]([NH3+])C(=O)[O-]
- L-threonyl-tRNA(Lys) (MNXM1563386; rheaG:18344)
- H2O (WATER; mnx:WATER), H2O, charge 0, SMILES [H]O[H]

The same reaction in each source database:
- Rhea 74211: L-threonyl-tRNA(Lys) + H2O = tRNA(Lys) + L-threonine
